YER085C (SGD:S000000887)
GO-CAM causal activity model. Organism: Saccharomyces cerevisiae S288C.

Annotated activities:
- LDM1 has protein-macromolecule adaptor activity; input LDO16; input MYO2; occurs in lipid droplet; part of lipid droplet transport along microtubule [PMID 41201089]